C5a-C8y:*-*:C2b+C6a+O5a-C8x+C8y+O1a; C6a-C8y:O6a+*-*+C8y:C5a+O6a-C8y+O1a; C8y-C8y:O1a+*-*+C8y:C8y+C8y-C8y+C8y
KEGG reaction class RC02494 (atom-type changes at the reaction centre, the different atoms and the matched atoms)

## Substrate-product pairs
- cis-4-(8-Hydroxypyren-7-yl)-2-oxobut-3-enoate / 9,10-Dihydroxybenzo[a]pyrene

## Reactions
- 9,10-Dihydroxybenzo[a]pyrene + Oxygen <=> cis-4-(8-Hydroxypyren-7-yl)-2-oxobut-3-enoate (R09184)

## Pathways
- Polycyclic aromatic hydrocarbon degradation (rn00624)
- Microbial metabolism in diverse environments (rn01120)
